MNXR172601: reaction in the MetaNetX namespace

Reaction: N-(p-Coumaryol)tryptamine (MNXM1100041) + CoA (MNXM727276) = 4-coumaroyl-CoA (MNXM1363815) + tryptamine (MNXM806)
Not balanced or not checked.
Compounds:
- N-(p-Coumaryol)tryptamine (MNXM1100041; sabiorkM:30645)
- CoA (MNXM727276; chebi:57287), C21H32N7O16P3S, charge -4, SMILES CC(C)(COP(=O)([O-])OP(=O)([O-])OC[C@H]1O[C@@H](N2C=NC3=C2N=CN=C3N)[C@H](O)[C@@H]1OP(=O)([O-])[O-])[C@@H](O)C(=O)NCCC(=O)NCCS
- 4-coumaroyl-CoA (MNXM1363815; chebi:57355), C30H38N7O18P3S, charge -4, SMILES CC(C)(COP(=O)([O-])OP(=O)([O-])OC[C@H]1O[C@@H](N2C=NC3=C2N=CN=C3N)[C@H](O)[C@@H]1OP(=O)([O-])[O-])[C@@H](O)C(=O)NCCC(=O)NCCSC(=O)C=CC1=CC=C(O)C=C1
- tryptamine (MNXM806; chebi:57887), C10H13N2, charge 1, SMILES [NH3+]CCC1=CNC2=CC=CC=C12
EC numbers: 2.3.1

The same reaction in each source database:
- SABIO-RK 14775: 4-Coumaroyl-CoA + Tryptamine = Coenzyme A + N-(p-Coumaryol)tryptamine
